A biochemical reaction

Equation:
2-Deoxy-scyllo-inosamine + NADP+ <=> 3-Amino-2,3-dideoxy-scyllo-inosose + NADPH + H+

Compounds:
- NADPH (C00005, C21H30N7O17P3)
- NADP+ (C00006, C21H29N7O17P3)
- H+ (C00080, H)
- 2-Deoxy-scyllo-inosamine (C17580, C6H13NO4)
- 3-Amino-2,3-dideoxy-scyllo-inosose (C17581, C6H11NO4)

Substrate-product pairs:
- NADPH / NADP+ (RC00001)
- 2-Deoxy-scyllo-inosamine / 3-Amino-2,3-dideoxy-scyllo-inosose (RC00154)

Pathways:
- Neomycin, kanamycin and gentamicin biosynthesis (map00524)
- Biosynthesis of secondary metabolites (map01110)

Name of this reaction: 2-deoxy-scyllo-inosamine:NADP+ 1-oxidoreductase
KEGG reaction R10130

Enzymes:
- 2-deoxy-scyllo-inosamine dehydrogenase (EC 1.1.1.329)

Orthologs:
- 2-deoxy-scyllo-inosamine dehydrogenase (neoA, kanK, K13548)

Cross-references:
- RHEA: 33882
